Reaction: phosphatidylethanolamine (MNXM115) + 6 H(+) (MNXM1) + alpha-Kdo-(2->4)-alpha-Kdo-(2->6)-lipid A (E. coli) (MNXM730505) = KDO2-lipid A 1-(2-aminoethyl diphosphate) (MNXM164859) + Diacylglycerol (MNXM738569)
Mass and charge balanced.
Compounds:
- phosphatidylethanolamine (MNXM115; chebi:16038), C7H12NO8P*2, charge 0, SMILES [*]C(=O)OCC(COP(=O)(O)OCCN)OC([*])=O
- H(+) (MNXM1; mnx:PROTON), H, charge 1, SMILES [H+]
- alpha-Kdo-(2->4)-alpha-Kdo-(2->6)-lipid A (E. coli) (MNXM730505; chebi:58540), C110H196N2O39P2, charge -6, SMILES CCCCCCCCCCCCCC(=O)O[C@H](CCCCCCCCCCC)CC(=O)O[C@@H]1[C@@H](NC(=O)C[C@@H](CCCCCCCCCCC)OC(=O)CCCCCCCCCCC)[C@H](OC[C@H]2O[C@H](OP(=O)([O-])[O-])[C@H](NC(=O)C[C@H](O)CCCCCCCCCCC)[C@@H](OC(=O)C[C@H](O)CCCCCCCCCCC)[C@@H]2O)O[C@H](CO[C@]2(C(=O)[O-])C[C@@H](O[C@]3(C(=O)[O-])C[C@@H](O)[C@@H](O)[C@@H]([C@H](O)CO)O3)[C@@H](O)[C@@H]([C@H](O)CO)O2)[C@H]1OP(=O)([O-])[O-]
- KDO2-lipid A 1-(2-aminoethyl diphosphate) (MNXM164859; keggC:C21461), C112H208N3O42P3, charge 0, SMILES CCCCCCCCCCCCCC(=O)O[C@H](CCCCCCCCCCC)CC(=O)O[C@@H]1[C@@H](NC(=O)C[C@@H](CCCCCCCCCCC)OC(=O)CCCCCCCCCCC)[C@H](OC[C@H]2O[C@H](OP(=O)(O)OP(=O)(O)OCCN)[C@H](NC(=O)C[C@H](O)CCCCCCCCCCC)[C@@H](OC(=O)C[C@H](O)CCCCCCCCCCC)[C@@H]2O)O[C@H](CO[C@]2(C(=O)O)C[C@@H](O[C@]3(C(=O)O)C[C@@H](O)[C@@H](O)[C@@H]([C@H](O)CO)O3)[C@@H](O)[C@@H]([C@H](O)CO)O2)[C@H]1OP(=O)(O)O
- Diacylglycerol (MNXM738569; keggC:C00165), C5H6O5*2, charge 0, SMILES [*]C(=O)OCC(CO)OC([*])=O

The same reaction in each source database:
- KEGG: Phosphatidylethanolamine + KDO2-lipid A <=> Diacylglycerol + KDO2-lipid A 1-(2-aminoethyl diphosphate)

Names: phosphatidylethanolamine:KDO2-lipid-A ethanolaminephosphotransferase; lipid A phosphoethanolamine transferase
EC numbers: 2.7.8.43 (lipid A phosphoethanolamine transferase)
Source identifiers: KEGG R11555
MetaNetX MNXR114848
